L-fucopyranose (Homo sapiens): relations recorded in HumanCyc
The pairs below are inferred automatically from reactions and complexes. Any citations are for those, not for the pair itself.

L-fucopyranose is produced from aldehydo-L-fucose; alpha-L-fucoside.